ZKSCAN7-AS1 (Homo sapiens): relations recorded in Comparative Toxicogenomics Database

ZKSCAN7-AS1 is affected by gold molecular entity [PMID 34973136].